lemd3 (ZFIN:ZDB-GENE-030131-490)
GO-CAM causal activity model. Organism: Danio rerio.

Annotated activities:
- lemd3 acts causally upstream of or within cerebellum vasculature development [PMID 30120215]